BAs promote gastric intestinal metaplasia by upregulating CDX2 and MUC2 expression via the FXR/nuclear factorKB signalling pathway
Bile acids promote gastric intestinal metaplasia by upregulating CDX2 and MUC2 expression via the FXR/NF-κB signalling pathway. Jun-Hui Yu, et al. Int J Oncol. 2019 Mar;54(3):879-892. PMC6365039, F6

BAs promote gastric intestinal metaplasia by upregulating CDX2 and MUC2 expression via the FXR/nuclear factor-κB signalling pathway. BAs enter the cell by active transport or by diffusion and induce the upregulation and nuclear location of p50/p65 expression. Nuclear p50 binds to the CDX2 promoter and promotes CDX2 transactivation. The BA-induced increase in FXR expression enhances the binding of p50 to the CDX2 promoter. The CDX2 protein then binds to the MUC2 promoter and increases MUC2 transactivation. ASBT, apical sodium-dependent bile acid transporter; BA, bile acid; CDX2, caudal-related homeobox transcription factor 2; FXR, farnesoid X receptor; MUC2, mucin 2.

Automatic matches of the figure's words to Homo sapiens gene names (unchecked): MUC2, CDX2, NR1H4
